# β3-tetrapeptide
Type: peptide

Targets:
- SST4 receptor [Sstr4] (agonist, full agonist; pKd 7.2-7.5; mouse; PMID 12595949)
- SST4 receptor [SSTR4] (agonist, full agonist; pKd 7.3-7.8; human; PMID 12595949)